RHEA:26205: 4-nitrophenol 2-hydroxylase

Enzyme classification: EC 1.14.13.n7, 4-nitrophenol 2-hydroxylase
Equation: 4-nitrophenol + NADPH + O2 + H(+) = 4-nitrocatechol + NADP(+) + H2O
Participants:
- 4-nitrophenol [4-nitrophenolate]: CHEBI:57917; formula C6H4NO3, charge -1; SMILES O=[N+]([O-])c1ccc([O-])cc1
- NADPH [NADPH(4−)]: CHEBI:57783; formula C21H26N7O17P3, charge -4; SMILES NC(=O)C1=CN([C@@H]2O[C@H](COP(=O)([O-])OP(=O)([O-])OC[C@H]3O[C@@H](n4cnc5c(N)ncnc54)[C@H](OP(=O)([O-])[O-])[C@@H]3O)[C@@H](O)[C@H]2O)C=CC1
- O2 [dioxygen]: CHEBI:15379; formula O2, charge 0; SMILES O=O
- H(+) [hydron]: CHEBI:15378; formula H, charge 1; SMILES [H+]
- 4-nitrocatechol [2-hydroxy-4-nitrophenolate]: CHEBI:57730; formula C6H4NO4, charge -1; SMILES O=[N+]([O-])c1ccc([O-])c(O)c1
- NADP(+) [NADP(3−)]: CHEBI:58349; formula C21H25N7O17P3, charge -3; SMILES NC(=O)c1ccc[n+]([C@@H]2O[C@H](COP(=O)([O-])OP(=O)([O-])OC[C@H]3O[C@@H](n4cnc5c(N)ncnc54)[C@H](OP(=O)([O-])[O-])[C@@H]3O)[C@@H](O)[C@H]2O)c1
- H2O [water]: CHEBI:15377; formula H2O, charge 0; SMILES O
Reaction SMILES (left to right): O=[N+]([O-])C1=CC=C([O-])C=C1.NC(=O)C1=CN([C@@H]2O[C@H](COP(=O)([O-])OP(=O)([O-])OC[C@H]3O[C@@H](N4C=NC5=C4N=CN=C5N)[C@H](OP(=O)([O-])[O-])[C@@H]3O)[C@@H](O)[C@H]2O)C=CC1.O=O.[H+]>>O=[N+]([O-])C1=CC=C([O-])C(O)=C1.NC(=O)C1=CC=C[N+]([C@@H]2O[C@H](COP(=O)([O-])OP(=O)([O-])OC[C@H]3O[C@@H](N4C=NC5=C4N=CN=C5N)[C@H](OP(=O)([O-])[O-])[C@@H]3O)[C@@H](O)[C@H]2O)=C1.[H]O[H]
Status: approved, chemically balanced.
Cross-references: MetaCyc RXN-14162

Enzymes curated in Swiss-Prot (10 proteins, 10 organisms):
- Homo sapiens (Human): CYP2E1, Cytochrome P450 2E1 (P05181; experimental; PMID:9348445)
- Bos taurus (Bovine): CYP2E1, Cytochrome P450 2E1 (O18963; physiological direction left-to-right; by similarity)
- Canis lupus familiaris (Dog) (Canis familiaris): CYP2E1, Cytochrome P450 2E1 (Q9MZY0; physiological direction left-to-right; by similarity)
- Macaca fascicularis (Crab-eating macaque) (Cynomolgus monkey): CYP2E1, Cytochrome P450 2E1 (P33266; physiological direction left-to-right; by similarity)
- Macaca mulatta (Rhesus macaque): CYP2E1, Cytochrome P450 2E1 (Q6GUQ4; physiological direction left-to-right; by similarity)
- Mesocricetus auratus (Golden hamster): CYP2E1, Cytochrome P450 2E1 (P51581; physiological direction left-to-right; by similarity)
- Mus musculus (Mouse): Cyp2e1, Cytochrome P450 2E1 (Q05421; physiological direction left-to-right; by similarity)
- Oryctolagus cuniculus (Rabbit): CYP2E1, Cytochrome P450 2E1 (P08682; physiological direction left-to-right; by similarity)
- Rattus norvegicus (Rat): Cyp2e1, Cytochrome P450 2E1 (P05182; physiological direction left-to-right; by similarity)
- Sus scrofa (Pig): CYP2E1, Cytochrome P450 2E1 (P79383; physiological direction left-to-right; by similarity)

Literature: PMID:9348445
